Organism: Homo sapiens
Source: miRTarBase
Content: experimentally tested microRNA to target interactions; genes are those of the organism named

Repressed targets with strong evidence (11):
- CDK2 (cyclin dependent kinase 2): qRT-PCR, Luciferase reporter assay, Western blot (site GAUCCC); PMID 25451924
- DACT3 (dishevelled binding antagonist of beta catenin 3): Luciferase reporter assay, qRT-PCR, Western blot (site AGGACUCUUUCACUUCGAUCCCU, AGGACUCUUUCACUUCCUAGGCU); PMID 28108314
- MEF2C (myocyte enhancer factor 2C): Luciferase reporter assay, Western blotting, Microarray, RNA-seq; PMID 32186750
- OSCP1 (organic solute carrier partner 1): Luciferase reporter assay, Microarray, qRT-PCR, Western blot (site UCGAUCCCUUCUGAG, UCCGUGGCUUCUGAG); PMID 23554459
- PLD1 (phospholipase D1): Immunohistochemistry, Luciferase reporter assay, Microarray (site GAUCCC, GUAGGC); PMID 26250158
- PTEN (phosphatase and tensin homolog): Luciferase reporter assay, qRT-PCR, Western blot; PMID 25088422
- SOX2 (SRY-box transcription factor 2): Luciferase reporter assay, Immunofluorescence, Western blot, qRT-PCR (site UUUUAUAAUAGCUUUUGUUCGAUCCCA); Immunohistochemistry, Luciferase reporter assay, qRT-PCR, Western blot (site UUAUAAUAGCUUUUGUUCGAUCCCA, UUAUAAUAGCUUUUGUUCACCCUAA); PMID 24885288, 27878280
- SP2 (Sp2 transcription factor): Flow, Luciferase reporter assay, qRT-PCR, Western blot (site UAGCCUUGACCUCUCAGGUUCAAGCGAUCCUC); PMID 24623314
- STARD10 (StAR related lipid transfer domain containing 10): Immunoblot, Luciferase reporter assay, qRT-PCR (site acagaGCC-CCAAUAAACGAUCCCa, acagaGCC-CCAAUAAAGCTAGGCa); PMID 28412359
- TP53 (tumor protein p53): Luciferase reporter assay, qRT-PCR, Western blot; PMID 25088422
- TP53INP2 (tumor protein p53 inducible nuclear protein 2): Western blot, Luciferase reporter assay, qRT-PCR; PMID 25650662

Weak evidence from HITS-CLIP, PMID 19536157 (6):
- RAB21 (RAB21, member RAS oncogene family)
- RPS6KA1 (ribosomal protein S6 kinase A1)
- NCAPG2 (non-SMC condensin II complex subunit G2)
- CD4 (CD4 molecule)
- PEAK1 (pseudopodium enriched atypical kinase 1)
- ABHD12 (abhydrolase domain containing 12, lysophospholipase)

Weak evidence from HITS-CLIP, PMID 23313552 (4):
DCTN5 ISCA2 NR4A3 TMED2

Weak evidence from HITS-CLIP, PMID 23824327 (9):
- CALHM5 (calcium homeostasis modulator family member 5)
- ELOC (elongin C)
- GALNT10 (polypeptide N-acetylgalactosaminyltransferase 10)
- HMGN5 (high mobility group nucleosome binding domain 5)
- LDHA (lactate dehydrogenase A)
- SP110 (SP110 nuclear body protein)
- TENT5B (terminal nucleotidyltransferase 5B)
- THAP1 (THAP domain containing 1)
- ZNF439 (zinc finger protein 439)

Weak evidence from PAR-CLIP, PMID 20371350 (1):
MIER3

Weak evidence from PAR-CLIP, PMID 21572407 (3):
STC2, OTUD7B, NUP155

Weak evidence from PAR-CLIP, PMID 22012620 (4):
BUB1, GPR137C, SOD2, SULT1B1

Weak evidence from PAR-CLIP, PMID 22291592 (1):
PDE4C

Weak evidence from PAR-CLIP, PMID 23592263 (8):
- CNNM4 (cyclin and CBS domain divalent metal cation transport mediator 4)
- H4C14 (H4 clustered histone 14)
- ZNF275 (zinc finger protein 275)
- LMBR1L (limb development membrane protein 1 like)
- POFUT3 (protein O-fucosyltransferase 3)
- PPP1R15B (protein phosphatase 1 regulatory subunit 15B)
- H4C15 (H4 clustered histone 15)
- PPM1F (protein phosphatase, Mg2+/Mn2+ dependent 1F)

Weak evidence from PAR-CLIP, PMID 23708386 (1):
- CNGA2 (cyclic nucleotide gated channel subunit alpha 2)

Weak evidence from PAR-CLIP, PMID 26701625 (3):
GPAT4, INAFM1, HOXB6

Weak evidence from PAR-CLIP, PMID 27292025 (3):
- BLOC1S4 (biogenesis of lysosomal organelles complex 1 subunit 4)
- MFGE8 (milk fat globule EGF and factor V/VIII domain containing)
- BMPR1A (bone morphogenetic protein receptor type 1A)

microRNA: hsa-miR-638
